Drug: Moxifloxacin (INN)
KEGG drug D08237
Also called: Avelox IV (TN)

## Properties
* Formula: C21H24FN3O4
* Exact mass: 401.1751
* Mol weight: 401.43

## Efficacy
* Antibacterial, Nucleic acid biosynthesis inhibitor

## Targets
* DNA gyrase
* topoisomerase IV

## Class
* Antibacterial
* DG01550  Quinolone
* DG01549  Fluoroquinolone

## Classification
* Anatomical Therapeutic Chemical (ATC) classification > J ANTIINFECTIVES FOR SYSTEMIC USE > J01 ANTIBACTERIALS FOR SYSTEMIC USE > J01M QUINOLONE ANTIBACTERIALS > J01MA Fluoroquinolones > J01MA14 Moxifloxacin
* Anatomical Therapeutic Chemical (ATC) classification > S SENSORY ORGANS > S01 OPHTHALMOLOGICALS > S01A ANTIINFECTIVES > S01AE Fluoroquinolones > S01AE07 Moxifloxacin
* Drug groups > Antibacterial > DG01550  Quinolone > DG01549  Fluoroquinolone > DG00626  Moxifloxacin
* Antimicrobials > Antibacterials > Nucleic acid synthesis inhibitor > Fluoroquinolone

## Comment
* Same as: C07663
* ATC code: J01MA14 S01AE07
* Chemical structure group: DG00626
* Product (DG00626): D00874<JP/US> D11618<US>

## Cross-references
* CAS: 151096-09-2
* PubChem: 96024925
* ChEBI: 63611
* PDB-CCD: MFX[PDBj]
* LigandBox: D08237
* NIKKAJI: J1.495.215B
